KCNV1: pathway-derived functional interactions
Reactome functional interaction network. Organism: Homo sapiens.

KCNV1 is functionally linked, without direction, to [same complex] KCNAB1, KCNAB2, KCNAB3.